Reaction: PMF (MNXM01) [side 1] + toluene (MNXM889) [side 2] = PMF (MNXM01) [side 2] + toluene (MNXM889) [side 1]
Mass and charge balanced. Transport between compartments.

The same reaction in each source database:
- BiGG: H+ [cytosol] + Toluene [periplasm] = H+ [periplasm] + Toluene [cytosol]

Names: Toluene transport out via proton antiport cytosolperiplasm

Source identifiers: BiGG TOLt7
MetaNetX MNXR163025
